arachidonyl-coenzyme A
Homo sapiens, Comparative Toxicogenomics Database, MeSH C026563

Interactions in context:
- arachidonyl-coenzyme A binds to and results in increased activity of PPARA protein (PMID 11139385)
